Ortholog: photosystem II oxygen-evolving enhancer protein 1
KEGG ortholog K02716
Symbol: psbO

Pathways:
  Photosynthesis (map00195)
  Metabolic pathways (map01100)

Functional classification:
  KEGG Orthology (KO) > Brite Hierarchies > Protein families: metabolism > Photosynthesis proteins
  Photosynthesis proteins > Photosystem and electron transport system > Photosystem II (P680 chlorophyll a) [OT] > Other common subunits

Genes in model organisms:
  Arabidopsis thaliana (thale cress): PSBO2, PSBO1
  Oryza sativa japonica (Japanese rice): 4324479
  Synechocystis sp. PCC 6803: psbO
